A human gene variant entry

## Variations
* mutations; OmimVar: 601255

## Networks
* Cytoskeleton in neurons (nt06541)

## Diseases
* Hereditary sensory and autonomic neuropathy (H00265)
* Hereditary spastic paraplegia (H00266)
* Autosomal dominant intellectual developmental disorder (H00773)

The variant described above: KIF1A mutation
KEGG variant 547v1, Homo sapiens
Type: Loss of function
Gene: KIF1A  kinesin-like protein KIF1A isoform 2

## References
* Lee JR et al. De novo mutations in the motor domain of KIF1A cause cognitive impairment, spastic paraparesis, axonal neuropathy, and cerebellar atrophy. Hum Mutat 36:69-78 (2015) doi:10.1002/humu.22709
* Riviere JB et al. KIF1A, an axonal transporter of synaptic vesicles, is mutated in hereditary sensory and autonomic neuropathy type 2. Am J Hum Genet 89:219-30 (2011) doi:10.1016/j.ajhg.2011.06.013
* Ylikallio E et al. Dominant transmission of de novo KIF1A motor domain variant underlying pure spastic paraplegia. Eur J Hum Genet 23:1427-30 (2015) doi:10.1038/ejhg.2014.297
